MNXR130683: tyrosinase

Reaction: 2 2-(3,4-Dioxocyclohexa-1,5-dien-1-yl)acetic acid (MNXM165654) + 2 H2O (WATER) = 2 H(+) (MNXM1) + 2 3,4-dihydroxyphenylacetate (MNXM645) + O2 (MNXM735438)
Mass and charge balanced.
Compounds:
- 2-(3,4-Dioxocyclohexa-1,5-dien-1-yl)acetic acid (MNXM165654; sabiorkM:26801), C8H6O4, charge 0, SMILES O=C(O)CC1=CC(=O)C(=O)C=C1
- H2O (WATER; mnx:WATER), H2O, charge 0, SMILES [H]O[H]
- H(+) (MNXM1; mnx:PROTON), H, charge 1, SMILES [H+]
- 3,4-dihydroxyphenylacetate (MNXM645; chebi:17612), C8H7O4, charge -1, SMILES O=C([O-])CC1=CC=C(O)C(O)=C1
- O2 (MNXM735438; chebi:15379), O2, charge 0, SMILES O=O
EC numbers: 1.14.18.1 (tyrosinase)

The same reaction in each source database:
- SABIO-RK 11654: O2 + 2 3,4-Dihydroxyphenylacetate = 2 H2O + 2 2-(3,4-Dioxocyclohexa-1,5-dien-1-yl)acetic acid
